# Tyrosine-protein phosphatase MSG5 (MSG5, UniProt P38590)

Organism: Saccharomyces cerevisiae S288C
EC: 3.1.3.48

## Function
Dual-specificity protein phosphatase; exists in 2 isoforms; required for maintenance of a low level of signaling through the cell integrity pathway, adaptive response to pheromone; regulates and is regulated by Slt2p; dephosphorylates Fus3p; MSG5 has a paralog, SDP1, that arose from the whole genome duplication. - Yeast Genome

## Regulation
Tyrosine-protein phosphatase MSG5 inhibits (-) Dephosphorylated mitogen-activated protein kinase SLT2/MPK1